zinc finger protein 521
KEGG ortholog K24916
Symbol: ZNF521, EVI3

## Genes in model organisms
Homo sapiens (human): ZNF521
Mus musculus (house mouse): Zfp521
